MNXR171683: reaction in the MetaNetX namespace

Reaction: [DsbB protein]-dithiol + a quinone = [DsbB protein]-disulfide + a quinol
Not balanced or not checked.
Compounds:
- [DsbB protein]-dithiol (MNXM1091181; rheaG:15886)
- a quinone (MNXM740099; chebi:132124), C6O2*4, charge 0, SMILES [*]C1=C([*])C(=O)C([*])=C([*])C1=O
- [DsbB protein]-disulfide (MNXM1091182; rheaG:15887)
- a quinol (MNXM56807; chebi:24646), C6H2O2*4, charge 0, SMILES [*]C1=C([*])C(O)=C([*])C([*])=C1O

The same reaction in each source database:
- Rhea 61608: [DsbB protein]-dithiol + a quinone = [DsbB protein]-disulfide + a quinol
